Regulon: NrtR regulon
Organism: Polaromonas naphthalenivorans CJ2
Source: RegPrecise 3
Regulator type: Transcription factor
Regulation mode: repressor
Size: 5 genes in 2 operons
Method: comparative genomics reconstruction; positions are relative to the first gene's start codon
Biological process: NAD biosynthesis
Effector: Adenosine diphosphate ribose
Regulator family: NrtR
Regulator locus tag: Pnap_3721
Regulog: NrtR - Comamonadaceae

Regulated operons:
- pncA-pncB-nadE-nadM. Sites: AAGGTTGTATTATGCAACCCA at -73 (score 5.7); AAGGTTGTTCAGTACAACCTA at -48 (score 6.2). Genes: pncA (Pnap_3720): Nicotinamidase (EC 3.5.1.19); pncB (Pnap_3719): Nicotinate phosphoribosyltransferase (EC 2.4.2.11); nadE (Pnap_3718): NAD synthetase (EC 6.3.1.5) / Glutamine amidotransferase chain of NAD synthetase; nadM (Pnap_3717): Nicotinamide-nucleotide adenylyltransferase, NadM family (EC 2.7.7.1) / ADP-ribose pyrophosphatase (EC 3.6.1.13).
- nrtR. Sites: TAGGTTGTACTGAACAACCTT at -104 (score 5.9); TGGGTTGCATAATACAACCTT at -79 (score 5.8). Genes: nrtR (Pnap_3721): Nudix-like transcriptional regulator NrtR.
